Reaction catalysed:
- ent-kaur-16-en-19-oate + 3 reduced [NADPH--hemoprotein reductase] + 3 O2 = gibberellin A12 + 3 oxidized [NADPH--hemoprotein reductase] + 4 H2O + 4 H(+)
Rhea reactions: ent-kaur-16-en-19-oate + 3 reduced [NADPH--hemoprotein reductase] + 3 O2 = gibberellin A12 + 3 oxidized [NADPH--hemoprotein reductase] + 4 H2O + 4 H(+) (RHEA:33219)
Cofactors recorded on its proteins: heme (4)
Pathways recorded on its proteins:
- Plant hormone biosynthesis; gibberellin biosynthesis (4)

Swiss-Prot proteins (4 in 3 organisms):
- Arabidopsis thaliana (Mouse-ear cress): KAO1 (O23051), KAO2 (Q9C5Y2)
- Hordeum vulgare (Barley): KAO1 (Q9AXH9)
- Oryza sativa subsp. japonica (Rice): KAO (Q5VRM7)

This is EC 1.14.14.107, ent-kaurenoic acid monooxygenase.
Other names: CYP88A3; ent-kaurenoic acid oxidase
Class: Oxidoreductases (EC 1.-.-.-) > Acting on paired donors, with incorporation or reduction of molecular oxygen. The oxygen incorporated need not be derived from O2 (EC 1.14.-.-) > With reduced flavin or flavoprotein as one donor, and incorporation of one atom of oxygen (EC 1.14.14.-)
Comments:
- A cytochrome P450 (heme-thiolate) protein from plants.
- Catalyzes three sucessive oxidations of ent-kaurenoic acid.
- The second step includes a ring-B contraction giving the gibbane skeleton.
- In pumpkin (Cucurbita maxima) ent-6alpha,7alpha-dihydroxykaur-16-en-19-oate is also formed.
- Formerly EC 1.14.13.79.
